Organism: Bacillus thuringiensis (strain Al Hakam)

Sub-pathway: isopentenyl diphosphate from 1-deoxy-D-xylulose 5-phosphate
Step 2 of 6: 2-C-methyl-D-erythritol 4-phosphate cytidylyltransferase, gene ispD (BALH_0085), UniProt A0R8F7, EC 2.7.7.60
  2-C-methyl-D-erythritol 4-phosphate + CTP + H(+) = 4-CDP-2-C-methyl-D-erythritol + diphosphate [RHEA:13429]
  Evidence for the pathway: by sequence model
Step 3 of 6: 4-diphosphocytidyl-2-C-methyl-D-erythritol kinase, gene ispE (BALH_0040), UniProt A0R8B7, EC 2.7.1.148
  4-CDP-2-C-methyl-D-erythritol + ATP = 4-CDP-2-C-methyl-D-erythritol 2-phosphate + ADP + H(+) [RHEA:18437]
  Function: Catalyzes the phosphorylation of the position 2 hydroxy group of 4-diphosphocytidyl-2C-methyl-D-erythritol.
  Evidence for the pathway: by sequence model
Step 4 of 6: 2-C-methyl-D-erythritol 2,4-cyclodiphosphate synthase, gene ispF (BALH_0086), UniProt A0R8F8, EC 4.6.1.12
  4-CDP-2-C-methyl-D-erythritol 2-phosphate = 2-C-methyl-D-erythritol 2,4-cyclic diphosphate + CMP [RHEA:23864]
  Cofactors: a divalent metal cation
  Evidence for the pathway: by sequence model
Step 5 of 6: 4-hydroxy-3-methylbut-2-en-1-yl diphosphate synthase (flavodoxin), gene ispG (BALH_3871), UniProt A0RIQ2, EC 1.17.7.3
  (2E)-4-hydroxy-3-methylbut-2-enyl diphosphate + oxidized [flavodoxin] + H2O + 2 H(+) = 2-C-methyl-D-erythritol 2,4-cyclic diphosphate + reduced [flavodoxin] [RHEA:43604]
  Cofactors: [4Fe-4S] cluster
  Evidence for the pathway: by sequence model
Step 6 of 6: 4-hydroxy-3-methylbut-2-enyl diphosphate reductase, gene ispH (BALH_3881), UniProt A0RIR1, EC 1.17.7.4
  isopentenyl diphosphate + 2 oxidized [2Fe-2S]-[ferredoxin] + H2O = (2E)-4-hydroxy-3-methylbut-2-enyl diphosphate + 2 reduced [2Fe-2S]-[ferredoxin] + 2 H(+) [RHEA:24488]
  dimethylallyl diphosphate + 2 oxidized [2Fe-2S]-[ferredoxin] + H2O = (2E)-4-hydroxy-3-methylbut-2-enyl diphosphate + 2 reduced [2Fe-2S]-[ferredoxin] + 2 H(+) [RHEA:24825]
  Cofactors: [4Fe-4S] cluster
  Function: Catalyzes the conversion of 1-hydroxy-2-methyl-2-(E)-butenyl 4-diphosphate (HMBPP) into a mixture of isopentenyl diphosphate (IPP) and dimethylallyl diphosphate (DMAPP). Acts in the terminal step of the DOXP/MEP pathway for isoprenoid precursor biosynthesis.
  Evidence for the pathway: by sequence model

Pathway: isopentenyl diphosphate biosynthesis via DXP pathway (isoprenoid biosynthesis) in Bacillus thuringiensis (strain Al Hakam).
